Resistance mechanisms to BRAF and MEK inhibitors in BRAF-V600E melanoma
Targeting ERK beyond the boundaries of the kinase active site in melanoma. Rachel M. Sammons, et al. Mol Carcinog. ;58(9):1551-1570. PMC7107758, Figure 4

Examples of mechanisms of resistance to BRAF and MEK inhibitors in BRAF-V600E melanoma are depicted.,,,,, Inhibitors shown as blue circles. Yellow stars denote mutants present prior to drug exposure; red stars denote secondary mutations that can happen as a result of inhibitor treatment. Red arrows indicate upregulation of protein expression and/or other cellular pathways. Resistance can occur as a result of changes within the ERK pathway itself, including BRAF upregulation; upregulation and heterodimerization of other Raf isoforms or BRAF splice forms; activation of MEK by MLK; MEK mutations; upregulation or mutation of Ras isoforms; and upregulation of receptor tyrosine kinases. Suppression of negative feedback in the ERK pathway, for example, through mutation/loss of NF1, can result in resistance. Resistance can also arise by kinome remodeling at the RTK level and upregulation of alternate signaling pathways like PI3K/Akt/mTOR. Changes in the tumor microenvironment, as well as metabolic reprogramming to promote glycolysis or MITF overexpression, can also overcome ERK pathway inhibition

Possible Homo sapiens genes, matched automatically to the figure's text: NRG1, EGF, HGF, GRB2, NF1, PTEN, MTOR, MITF
